VEGF-R2/Caveolin-1 Pathway of Undifferentiated ARPE-19 Retina Cells: A Potential Target as Anti-VEGF-A Therapy in Wet AMD by Resvega, an Omega-3/Polyphenol Combination
VEGF-R2/Caveolin-1 Pathway of Undifferentiated ARPE-19 Retina Cells: A Potential Target as Anti-VEGF-A Therapy in Wet AMD by Resvega, an Omega-3/Polyphenol Combination. Flavie Courtaut, et al. Int J Mol Sci. 2021 Jun;22(12):6590. PMC8234996, F7

Suggested model to counteract VEGF-A secretion in retinal cells with AMD phenotype by nutraceuticals. Contrary to the physiopathological mechanism observed in retinal cells mimicking AMD, nutraceutical with resveratrol/ω3 fatty acids combination promotes (1) VEGF-R2 relocalization into lipid rafts and its binding with Cav-1, a constitutive protein of lipid rafts. This VEGF-R2-Cav-1 association, which acts as a negative regulator of the VEGF-A signaling cascade, prevents (2) the activation of MAP kinase pathway and subsequently decreases (3) phosphorylation of transcriptional nuclear factors such as c-Jun. Reduction of phospho-c-Jun level is associated with a (4) disruption of c-Jun into the nucleus. Furthermore, nutraceuticals also seemed to disrupt and antagonize AP-1 binding sites on the promoters of vegf and vegfr genes and contribute to the decrease in their mRNA and protein levels.

Candidate Homo sapiens genes, from OCR of the figure and alias matching: VEGFA, VEGFB, VEGFC, VEGFD, PGF, KDR, RAF1, MAP2K7, MAP2K1, MAP2K2, EPHB2, MAPK1, MAPK3, JUN, JUNB, JUND
